Ptx3 (MGI:MGI:104641)
Organism: Mus musculus
Type: Gene Ontology causal activity model

Annotated activities:
- Ptx3 has (1->3)-beta-D-glucan binding [mutant phenotype: PMID 14726497]
- Ptx3 acts causally upstream of or within ovarian cumulus expansion [mutant phenotype: PMID 17675295]
- Ptx3 acts causally upstream of or within extracellular matrix organization [direct assay: PMID 17675295]
- Ptx3 acts causally upstream of or within positive regulation of phagocytosis [mutant phenotype: PMID 14726497]
- Ptx3 acts causally upstream of or within positive regulation of nitric oxide biosynthetic process [mutant phenotype: PMID 14726497]
- Ptx3 acts causally upstream of or within opsonization [mutant phenotype: PMID 14726497]
- Ptx3 acts causally upstream of or within response to yeast [mutant phenotype: PMID 14726497]
- Ptx3 acts causally upstream of or within ovarian cumulus expansion (occurs in cumulus oophorus) [direct assay: PMID 17675295]
- Ptx3 has protein binding; input Itih1 [physical interaction: PMID 17675295]
Other statements:
- Ptx3 (located in extracellular matrix (part of cumulus oophorus)) [direct assay: PMID 17675295]